Organism: Roseiflexus sp. (strain RS-1)

Sub-pathway: protein N(6)-(lipoyl)lysine from octanoyl-[acyl-carrier-protein]
Step 1 of 2: Octanoyltransferase, gene lipB (RoseRS_1043), UniProt A5US49, EC 2.3.1.181
  octanoyl-[ACP] + L-lysyl-[protein] = N(6)-octanoyl-L-lysyl-[protein] + holo-[ACP] + H(+) [RHEA:17665]
  Location: Cytoplasm
  Function: Catalyzes the transfer of endogenously produced octanoic acid from octanoyl-acyl-carrier-protein onto the lipoyl domains of lipoate-dependent enzymes. Lipoyl-ACP can also act as a substrate although octanoyl-ACP is likely to be the physiological substrate.
  Evidence for the pathway: by sequence model
Step 2 of 2: Lipoyl synthase, gene lipA (RoseRS_1042), UniProt A5US48, EC 2.8.1.8
  [[Fe-S] cluster scaffold protein carrying a second [4Fe-4S](2+) cluster] + N(6)-octanoyl-L-lysyl-[protein] + 2 oxidized [2Fe-2S]-[ferredoxin] + 2 S-adenosyl-L-methionine + 4 H(+) = [[Fe-S] cluster scaffold protein] + N(6)-[(R)-dihydrolipoyl]-L-lysyl-[protein] + 4 Fe(3+) + 2 hydrogen sulfide + 2 5'-deoxyadenosine + 2 L-methionine + 2 reduced [2Fe-2S]-[ferredoxin] [RHEA:16585]
  Cofactors: [4Fe-4S] cluster
  Location: Cytoplasm
  Evidence for the pathway: by sequence model

Pathway: protein lipoylation via endogenous pathway (protein modification) in Roseiflexus sp. (strain RS-1).
